Biosynthetic pathway of tococromonals-tocopherols and tocotrienols are formed from the combination of MEP (methylerythritol phosphate) and shikimate pathways
Genome-wide association study and genotypic variation for the major tocopherol content in rice grain. Sara Kazemzadeh, et al. Front Plant Sci. 2024;15(NA). PMC11493719, F1

(A) Biosynthetic pathway of tococromonals-tocopherols and tocotrienols are formed from the combination of MEP (methylerythritol phosphate) and shikimate pathways. The shikimate pathway gives rise to a chromanol ring from HGA (homogentisate). MEP pathway provides the prenyl tail from GGDP (geranylgeranyl diphosphate) and PDP (phytyl diphosphate) for the synthesis of tocotrienol and tocopherol, respectively (Muñoz and Munne-Bosch, 2019). VTE2 (a homogentisate phytyltransferase) condenses PDP and HGA to produce MPBQ (methylphytyl benzoquinol) (Sattler et al., 2004). In monocot lineage, HGA can also be condensed with GGDP by HGGT1 (homogentisate geranylgeranyl transferase) to generate MGGBQ (methyl geranylgeranyl benzoquinol), the committed step for tocotrienol synthesis. MPBQ and MGGBQ are substrates for a series of methylations by MPBQ/MGGBQ methyltransferase (VTE3) and γ-tocopherol methyltransferase (VTE4) and cyclization by tocopherol cyclase (VTE1) whose sequence and numbers of reactions generate the α, β, δ, and γ isoforms of tocopherols and tocotrienols (Muñoz and Munne-Bosch, 2019). At the same time, GGDP for tocotrienol synthesis comes directly from the isoprenoid pathway. The generation of PDP for tocopherol synthesis is more complex and still not completely resolved. Differences in leaf tocopherol synthesis exist between monocots and dicots; tocopherol synthesized in seeds requires chlorophyll biosynthesis (Diepenbrock et al., 2017; Zhan et al., 2019), and the activity of VTE7, an alpha/beta hydrolase that interfaces with chlorophyll synthesis to release phytol (Albert et al., 2022). Phytol is then sequentially phosphorylated to PDP through the action of phytol kinase (VTE5) and phytol phosphate kinase (VTE6) (Valentin et al., 2006; Vom Dorp et al., 2015) (B) Tocopherol contains fully saturated aliphatic side chain, while the side chain of tocotrienol contains three extra trans double bonds. PC-8 has a similar unsaturated as tocotrienol but a longer side chain, whereas tocomonoenol has only one double bond on its side chain (Tian et al., 2007; Sadre et al., 2010; Stacey et al., 2016). (C) Tocopherol chemical structures feature a chromanol head and a prenyl tail. DMGGBQ, dimethylgeranylgeranylbenzoquinol; DMPBQ, dimethylphytylbenzoquinol; GGDR, geranylgeranyl diphosphate reductase; GGPS, geranylgeranyl diphosphate synthase; HPPD, hydroxyphenylpyruvate dioxygenase; HPT, homogentisate phytyl transferase; MPBQ-MT, MPBQ methyltransferase; TAT, tyrosine aminotransferase; TC, tocopherol cyclase; TMT, tocopherol methyltransferase; ABH, alpha/beta hydrolase; PK, Phytol kinase; PPK, Phytyl phosphate kinase. The figure was created at BioRender.com

Automatic matches of the figure's words to Homo sapiens gene names (unchecked): CTSL, NLN, TPSG1, PDP1, GJB2, KLKB1, ALKBH1, HPPD, HPD, LYST, SUCO
